# CORO1A
Type: protein
Organism: Homo sapiens
Identifier: P31146
Protein name: Coronin-1A

Curated causal relations that act on it:
CDK5 (Cyclin-dependent kinase 5) up-regulates the activity of CORO1A by phosphorylation at Thr424 (AAPEASGtPSSDAVS).
  Evidence (PMID 26823173; Homo sapiens, MEL-JUSO cell): We here show that phosphorylation of coronin 1 on Thr(418/424) by cyclin-dependent kinase (CDK) 5 activity was responsible for coronin 1-G_s association and the modulation of cAMP production. Together these results show an essential role for CDK5 activity in promoting the coronin 1-dependent cAMP/PKA pathway.